Reaction: Lic-EIIA + HPr-His15-phosphate = Lic-EIIA-phosphate + HPr
Not balanced or not checked.
Compounds:
- Lic-EIIA (MNXM12104; seedM:cpd16188)
- HPr-His15-phosphate (MNXM4011; seedM:cpd16153)
- Lic-EIIA-phosphate (MNXM12105; seedM:cpd16189)
- HPr (MNXM3033; seedM:cpd16155)

The same reaction in each source database:
- ModelSEED: HPr-His15-phosphate + Lic-EIIA = HPr + Lic-EIIA-phosphate

Names: rbs_406

Source identifiers: ModelSEED rxn11125
MetaNetX MNXR136498
